Organism: Actinobacillus pleuropneumoniae serotype 7 (strain AP76)

Member: Formate--tetrahydrofolate ligase, gene fhs (APP7_0543), UniProt B3GX43, EC 6.3.4.3
  (6S)-5,6,7,8-tetrahydrofolate + formate + ATP = (6R)-10-formyltetrahydrofolate + ADP + phosphate [RHEA:20221]
  Evidence for the pathway: by sequence model
Member: Bifunctional protein FolD, gene folD (APP7_0956), UniProt B3GXP3, EC 1.5.1.5, 3.5.4.9
  (6R)-5,10-methylene-5,6,7,8-tetrahydrofolate + NADP(+) = (6R)-5,10-methenyltetrahydrofolate + NADPH [RHEA:22812]
  (6R)-5,10-methenyltetrahydrofolate + H2O = (6R)-10-formyltetrahydrofolate + H(+) [RHEA:23700]
  Function: Catalyzes the oxidation of 5,10-methylenetetrahydrofolate to 5,10-methenyltetrahydrofolate and then the hydrolysis of 5,10-methenyltetrahydrofolate to 10-formyltetrahydrofolate.
  Evidence for the pathway: by sequence model
Member: Serine hydroxymethyltransferase, gene glyA (APP7_0213), UniProt B3H053, EC 2.1.2.1
  (6R)-5,10-methylene-5,6,7,8-tetrahydrofolate + glycine + H2O = (6S)-5,6,7,8-tetrahydrofolate + L-serine [RHEA:15481]
  Cofactors: pyridoxal 5'-phosphate
  Location: Cytoplasm
  Function: Catalyzes the reversible interconversion of serine and glycine with tetrahydrofolate (THF) serving as the one-carbon carrier. This reaction serves as the major source of one-carbon groups required for the biosynthesis of purines, thymidylate, methionine, and other important biomolecules. Also exhibits THF-independent aldolase activity toward beta-hydroxyamino acids, producing glycine and aldehydes, via a retro-aldol mechanism.
  Evidence for the pathway: by sequence model

Pathway: tetrahydrofolate interconversion (one-carbon metabolism) in Actinobacillus pleuropneumoniae serotype 7 (strain AP76).
